Data on one enzyme class from the literature (BRENDA) (part 14 of 34)
Reaction: 5,6,7,8-tetrahydrofolate + NADP+ = 7,8-dihydrofolate + NADPH + H+

Ki (continued):
- 0.000001 mM for pyrimethamine (mutant W48Y/N188Y, 25°C, pH 7.0); Plasmodium falciparum [Kamchonwongpaisan 2007]
- 0.000001 mM for pyrimethamine (recombinant enzyme); Homo sapiens [Cinquina 2000]
- 0.000001 mM for trimethoprim (strains MB 1428 and MB 3746); Escherichia coli [Poe 1979]
- 0.0000011 mM for (E)-3-(5-((2,4-diaminopyrimidin-5-yl)methyl)-2,3-dimethoxyphenyl)-1-(6,7-dimethoxy-1-propylphthalazin-2(1H)-yl)prop-2-en-1-one (30°C, pH not specified in the publication); Staphylococcus aureus [BRENDA reference 764628]
- 0.0000011 mM for WR99210 (mutant N51I/C59R/S108N/I164L/I150V/N182I/N201D, pH 7.0); Plasmodium falciparum [Japrung 2007]
- 0.0000011 mM for WR99210 (wild type enzyme, in 50 mM TES, pH 7.0, at 37°C); Trypanosoma brucei [Vanichtanankul 2011]
- 0.0000012 mM for (E)-3-(5-((2,4-diaminopyrimidin-5-yl)methyl)-2,3-dimethoxyphenyl)-1-(1-(4-methoxyphenyl)phthalazin-2(1H)-yl)prop-2-en-1-one (30°C, pH not specified in the publication); Staphylococcus aureus [BRENDA reference 764628]
- 0.0000012 mM for (E)-3-(5-((2,4-diaminopyrimidin-5-yl)methyl)-2,3-dimethoxyphenyl)-1-(1-phenylphthalazin-2(1H)-yl)prop-2-en-1-one (30°C, pH not specified in the publication); Staphylococcus aureus [BRENDA reference 764628]
- 0.0000012 mM for (E)-3-(5-((2,4-diaminopyrimidin-5-yl)methyl)-2,3-dimethoxyphenyl)-1-(1-propylphthalazin-2(1H)-yl)prop-2-en-1-one (30°C, pH not specified in the publication); Staphylococcus aureus [BRENDA reference 764628]
- 0.0000012 mM for (E)-3-(5-((2,4-diaminopyrimidin-5-yl)methyl)-2,3-dimethoxyphenyl)-1-(6,7-dimethyl-1-propylphthalazin-2(1H)-yl)prop-2-en-1-one (30°C, pH not specified in the publication); Staphylococcus aureus [BRENDA reference 764628]
- 0.0000012 mM for cycloguanil (mutant Y35L/F37R, pH 5.0, 25°C); Plasmodium falciparum [Japrung 2005]
- 0.0000012 mM for pyrimethamine (mutant Y35L/F37R, pH 5.0, 25°C); Plasmodium falciparum [Japrung 2005]
- 0.0000012 mM for WR99210 (mutant N51I/C59R/S108N/I164L/D187A, pH 7.0); Plasmodium falciparum [Japrung 2007]
- 0.00000121 mM for WR99210 (mutant W48Y/N188Y, 25°C, pH 7.0); Plasmodium falciparum [Kamchonwongpaisan 2007]
- 0.0000013 mM for ethyl 4-(5-[(2,4-diamino-6-quinazolinyl)methyl]amino-2-methoxyphenoxy) butanoate (pH 7, 22.6°C); Trypanosoma cruzi [Schormann 2010]
- 0.0000013 mM for methotrexate (pH 6.0, 25°C recombinant His-tagged enzyme); Brugia malayi [Perez-Abraham 2016]
- 0.0000014 mM for 4-[2-(2,4-diaminoquinazolin-6-yl)ethyl]phenol (pH 7.0, 25°C); Leishmania major [Khabnadideh 2005]
- 0.0000014 mM for 5-(3-chlorophenyl)-6-ethylpyrimidine-2,4-diamine (mutant C59R/S108N, pH 7.0, 25°C); Plasmodium falciparum [Kamchonwongpaisan 2005]
- 0.0000014 mM for methotrexate (recombinant enzyme); Cricetulus griseus [Fan 1997]
- 0.0000014 mM for pyrimethamine (recombinant mutant S108T); Plasmodium falciparum [Sirawaraporn 1997]
- 0.00000142 mM for 2,4-diamino-6-[(2',5'-dichloroanilino)methyl]pyrido[2,3-d]pyrimidine (mutant K37S/F69S enzyme, pH 7.4, 37°C); Pneumocystis jirovecii [Cody 2013]
- 0.0000015 mM for cycloguanil (wild-type, pH 5.0, 25°C); Plasmodium falciparum [Japrung 2005]
- 0.0000015 mM for pyrimethamine (recombinant wild-type enzyme); Plasmodium falciparum [Sirawaraporn 1997]
- 0.00000154 mM for WR99210 (mutant W48Y, 25°C, pH 7.0); Plasmodium falciparum [Kamchonwongpaisan 2007]
- 0.00000155 mM for 6-ethyl-5-phenylpyrimidine-2,4-diamine (wild-type); Plasmodium vivax [Kongsaeree 2005]
- 0.0000016 mM for 5-(3-chlorophenyl)-6-ethylpyrimidine-2,4-diamine (wild-type, pH 7.0, 25°C); Homo sapiens [Kamchonwongpaisan 2005]
- 0.0000016 mM for 6-[(3,4-dimethoxyanilino)methyl]-2,4-quinazolinediamine (pH 7, 22.6°C); Trypanosoma cruzi [Schormann 2010]
- 0.0000016 mM for cycloguanil (recombinant mutant S108T); Plasmodium falciparum [Sirawaraporn 1997]
- 0.0000016 mM for methyl 5-(5-[(2,4-diamino-6-quinazolinyl)methyl]amino-2-methoxyphenoxy) pentanoate (pH 7, 22.6°C); Trypanosoma cruzi [Schormann 2010]
- 0.0000017 mM for aminopterin (pH 6, 25°C); Brugia malayi [Tobias 2018]
- 0.0000017 mM for methotrexate (mutant F31P, pH 7.6, 23°C); Homo sapiens [Volpato 2007]
- 0.00000174 mM for pyrimethamine (mutant W48Y, 25°C, pH 7.0); Plasmodium falciparum [Kamchonwongpaisan 2007]
- 0.0000018 mM for cycloguanil (mutant Y35L/F37T, pH 5.0, 25°C); Plasmodium falciparum [Japrung 2005]
- 0.0000019 mM for 6-[2-(4-butoxyphenyl)ethyl]quinazoline-2,4-diamine (pH 7.0, 25°C); Leishmania major [Khabnadideh 2005]
- 0.00000199 mM for cycloguanil (mutant W48Y/N188Y, 25°C, pH 7.0); Plasmodium falciparum [Kamchonwongpaisan 2007]
- 0.000002 mM for cycloguanil (recombinant mutant S108A); Plasmodium falciparum [Sirawaraporn 1997]
- 0.0000021 mM for aminopterin (pH 6, 25°C); Wuchereria bancrofti [Tobias 2018]
- 0.0000021 mM for pyrimethamine (mutant enzyme T86S, in 50 mM TES, pH 7.0, at 37°C); Trypanosoma brucei [Vanichtanankul 2011]
- 0.0000021 mM for TMP (pH and temperature not specified in the publication); Enterococcus faecalis [Bourne 2014]
- 0.0000021 mM for WR99210 (mutant N51I/C59R/S108N/I164L, pH 7.0); Plasmodium falciparum [Japrung 2007]
- 0.0000022 mM for pyrimethamine; Homo sapiens [Jarabak 1971]
- 0.0000025 mM for methyl 4-[2,6-diamino-5-(3-chlorophenyl)pyrimidin-4-yl]butanoate (wild-type, pH 7.0, 25°C); Homo sapiens [Kamchonwongpaisan 2005]
- 0.0000026 mM for (2E)-3-[5-[(2,4-diaminopyrimidin-5-yl)methyl]-2,3-dimethoxyphenyl]-1-(1-phenylphthalazin-2(1H)-yl)prop-2-en-1-one (pH and temperature not specified in the publication); Enterococcus faecalis [Bourne 2014]
- 0.0000026 mM for cycloguanil (recombinant wild-type enzyme); Plasmodium falciparum [Sirawaraporn 1997]
- 0.0000026 mM for iclaprim (mutant F98Y); Staphylococcus aureus [Oefner 2009]
- 0.0000027 mM for (2E)-1-(1-cyclohexylphthalazin-2(1H)-yl)-3-[5-[(2,4-diaminopyrimidin-5-yl)methyl]-2,3-dimethoxyphenyl]prop-2-en-1-one (pH and temperature not specified in the publication); Enterococcus faecalis [Bourne 2014]
- 0.0000027 mM for 2,4-diamino-6-[(2',5'-dichloroanilino)methyl]pyrido[2,3-d]pyrimidine (wild-type enzyme, pH 7.4, 37°C); Pneumocystis jirovecii [Cody 2013]
- 0.0000027 mM for methyl 4-[2,6-diamino-5-(3-chlorophenyl)pyrimidin-4-yl]butanoate (mutant N51I/C59R/S108N/I164L, pH 7.0, 25°C); Plasmodium falciparum [Kamchonwongpaisan 2005]
- 0.0000028 mM for methyl 4-[2,6-diamino-5-(3-chlorophenyl)pyrimidin-4-yl]butanoate (mutant C59R/S108N, pH 7.0, 25°C); Plasmodium falciparum [Kamchonwongpaisan 2005]
- 0.0000029 mM for 5-(4-chlorophenyl)-6-phenylpyrimidine-2,4-diamine (wild-type, pH 7.0, 25°C); Plasmodium falciparum [Kamchonwongpaisan 2005]
- 0.000003 mM for cycloguanil (recombinant mutant S108C); Plasmodium falciparum [Sirawaraporn 1997]
- 0.000003 mM for trimethoprim (mutant H26Y/Q60K/A77V/V78A/Q81H/Q91S/L100V/E133A/A149T, pH 7.0, 25°C); Streptococcus pneumoniae [Lee 2010]
- 0.0000031 mM for 6-ethyl-5-(4-methoxyphenyl)pyrimidine-2,4-diamine (wild-type, pH 7.0, 25°C); Homo sapiens [Kamchonwongpaisan 2005]
- 0.0000033 mM for 5-(3-chlorophenyl)-6-ethylpyrimidine-2,4-diamine (mutant N51I/C59R/S108N/I164L, pH 7.0, 25°C); Plasmodium falciparum [Kamchonwongpaisan 2005]
- 0.0000033 mM for methyl 4-[(5-[(2,4-diamino-6-quinazolinyl)methyl]amino-2-methoxyphenoxy) methyl]benzene carboxylate (pH 7, 22.6°C); Trypanosoma cruzi [Schormann 2010]
- 0.0000035 mM for (2E)-3-[5-[(2,4-diaminopyrimidin-5-yl)methyl]-2,3-dimethoxyphenyl]-1-[1-(3-methylbutyl)phthalazin-2(1H)-yl]prop-2-en-1-one (pH and temperature not specified in the publication); Enterococcus faecalis [Bourne 2014]
- 0.0000035 mM for Ar-102 (mutant F98Y); Staphylococcus aureus [Oefner 2009]
- 0.0000036 mM for 4-(5-[(2,4-diamino-6-quinazolinyl)methyl]amino-2-methoxyphenoxy) butanoic acid (pH 7, 22.6°C); Trypanosoma cruzi [Schormann 2010]
- 0.0000036 mM for WR99210 (mutant I51N/C59R/N108S/I164L, pH 7.0); Plasmodium falciparum [Japrung 2007]
- 0.0000037 mM for 2,4-diamino-5,6-dihydro-6,6-dimethyl-5-(4'-methoxyphenyl)-s-triazine; Gallus gallus [Roth 1983]
- 0.0000038 mM for (2E)-3-[5-[(2,4-diaminopyrimidin-5-yl)methyl]-2,3-dimethoxyphenyl]-1-[1-(3,3,3-trifluoropropyl)phthalazin-2(1H)-yl]prop-2-en-1-one (pH and temperature not specified in the publication); Enterococcus faecalis [Bourne 2014]
- 0.0000038 mM for (2E)-3-[5-[(2,4-diaminopyrimidin-5-yl)methyl]-2,3-dimethoxyphenyl]-1-[1-(3-methylbut-2-en-1-yl)phthalazin-2(1H)-yl]prop-2-en-1-one (pH and temperature not specified in the publication); Enterococcus faecalis [Bourne 2014]
- 0.0000038 mM for (2E)-3-[5-[(2,4-diaminopyrimidin-5-yl)methyl]-2,3-dimethoxyphenyl]-1-[1-(propan-2-yl)phthalazin-2(1H)-yl]prop-2-en-1-one (pH and temperature not specified in the publication); Enterococcus faecalis [Bourne 2014]
- 0.0000039 mM for piritrexim; Human gammaherpesvirus 8 [Cinquina 2000]
- 0.0000039 mM for WR99210 (mutant enzyme T86N, in 50 mM TES, pH 7.0, at 37°C); Trypanosoma brucei [Vanichtanankul 2011]
- 0.000004 mM for pyrimethamine (recombinant mutant S108A); Plasmodium falciparum [Sirawaraporn 1997]
- 0.000004 mM for trimethoprim (bacterial chromosomal encoded isozyme type I); Bacteria [Kraut 1987]
- 0.0000043 mM for 5-(4-chlorophenyl)-6-(4-methoxyphenyl)pyrimidine-2,4-diamine (wild-type, pH 7.0, 25°C); Plasmodium falciparum [Kamchonwongpaisan 2005]
- 0.0000045 mM for (2E)-3-[5-[(2,4-diaminopyrimidin-5-yl)methyl]-2,3-dimethoxyphenyl]-1-(1-propylphthalazin-2(1H)-yl)prop-2-en-1-one (pH and temperature not specified in the publication); Enterococcus faecalis [Bourne 2014]
- 0.0000048 mM for (2E)-3-[5-[(2,4-diaminopyrimidin-5-yl)methyl]-2,3-dimethoxyphenyl]-1-[1-(3-fluorophenyl)phthalazin-2(1H)-yl]prop-2-en-1-one (pH and temperature not specified in the publication); Enterococcus faecalis [Bourne 2014]
- 0.000005 mM for (2E)-3-[5-[(2,4-diaminopyrimidin-5-yl)methyl]-2,3-dimethoxyphenyl]-1-(1-phenoxyphthalazin-2(1H)-yl)prop-2-en-1-one (pH and temperature not specified in the publication); Enterococcus faecalis [Bourne 2014]
- 0.0000051 mM for (2E)-3-[5-[(2,4-diaminopyrimidin-5-yl)methyl]-2,3-dimethoxyphenyl]-1-[1-(4-methylphenyl)phthalazin-2(1H)-yl]prop-2-en-1-one (pH and temperature not specified in the publication); Enterococcus faecalis [Bourne 2014]
- 0.0000052 mM for 6-(2-[4-(benzyloxy)phenyl]ethyl)quinazoline-2,4-diamine (pH 7.0, 25°C); Leishmania major [Khabnadideh 2005]
- 0.0000052 mM for methotrexate (wild-type enzyme); Plasmodium vivax [Tahar 2001]
- 0.0000052 mM for PY957 (pH 7.4, 37°C, mutant N64F); Homo sapiens [Cody 2009b]
- 0.0000053 mM for 6-[2-(4-octyloxyphenyl)ethyl]quinazoline-2,4-diamine (pH 7.0, 25°C); Leishmania major [Khabnadideh 2005]
- 0.00000548 mM for cycloguanil (mutant W48Y, 25°C, pH 7.0); Plasmodium falciparum [Kamchonwongpaisan 2007]
- 0.0000055 mM for methyl 4-(2,6-diamino-5-phenylpyrimidin-4-yl)butanoate (mutant C59R/S108N, pH 7.0, 25°C); Plasmodium falciparum [Kamchonwongpaisan 2005]
- 0.0000056 mM for (2E)-3-[5-[(2,4-diaminopyrimidin-5-yl)methyl]-2,3-dimethoxyphenyl]-1-[1-(4-fluorophenyl)phthalazin-2(1H)-yl]prop-2-en-1-one (pH and temperature not specified in the publication); Enterococcus faecalis [Bourne 2014]
- 0.000006 mM for pyrimethamine (recombinant mutant S108C); Plasmodium falciparum [Sirawaraporn 1997]
- 0.000006 mM for trimethoprim (wild-type enzyme); Staphylococcus aureus [Oefner 2009]
- 0.0000062 mM for (2E)-3-[5-[(2,4-diaminopyrimidin-5-yl)methyl]-2,3-dimethoxyphenyl]-1-[1-(4-methylphenoxy)phthalazin-2(1H)-yl]prop-2-en-1-one (pH and temperature not specified in the publication); Enterococcus faecalis [Bourne 2014]
- 0.0000063 mM for 2,4-diamino-6-[(2',5'-dichloroanilino)methyl]pyrido[2,3-d]pyrimidine (wild-type enzyme, pH 7.4, 37°C); Pneumocystis carinii [Cody 2013]
- 0.00000635 mM for pyrimethamine (pH 7.4, 25°C, recombinant enzyme); Trypanosoma brucei [Gibson 2016]
- 0.0000067 mM for (2E)-3-[5-[(2,4-diaminopyrimidin-5-yl)methyl]-2,3-dimethoxyphenyl]-1-[1-(4-methoxyphenoxy)phthalazin-2(1H)-yl]prop-2-en-1-one (pH and temperature not specified in the publication); Enterococcus faecalis [Bourne 2014]
- 0.0000069 mM for methotrexate (mutant enzyme); Plasmodium vivax [Tahar 2001]
- 0.000007 mM for pyrimethamine (recombinant mutant S108G); Plasmodium falciparum [Sirawaraporn 1997]
- 0.0000071 mM for (2E)-3-[5-[(2,4-diaminopyrimidin-5-yl)methyl]-2,3-dimethoxyphenyl]-1-[1-(3,5-dimethylphenyl)phthalazin-2(1H)-yl]prop-2-en-1-one (pH and temperature not specified in the publication); Enterococcus faecalis [Bourne 2014]
- 0.0000071 mM for trimethoprim (trimethoprim-sensitive strain); Plasmodium berghei [Ferone 1970]
- 0.0000072 mM for (2E)-3-[5-[(2,4-diaminopyrimidin-5-yl)methyl]-2,3-dimethoxyphenyl]-1-[1-(2-methylphenyl)phthalazin-2(1H)-yl]prop-2-en-1-one (pH and temperature not specified in the publication); Enterococcus faecalis [Bourne 2014]
- 0.0000073 mM for WR99210 (mutant N51I/C59R/N108S/I164L, pH 7.0); Plasmodium falciparum [Japrung 2007]
- 0.00000733 mM for 6-ethyl-5-phenylpyrimidine-2,4-diamine (mutant S58R/S117N); Plasmodium vivax [Kongsaeree 2005]
- 0.0000074 mM for (2E)-3-[5-[(2,4-diaminopyrimidin-5-yl)methyl]-2,3-dimethoxyphenyl]-1-[1-(hexan-3-yl)phthalazin-2(1H)-yl]prop-2-en-1-one (pH and temperature not specified in the publication); Enterococcus faecalis [Bourne 2014]
- 0.00000742 mM for 7-[(4-aminophenyl)methyl]-7H-pyrrolo[3,2-f]quinazoline-1,3-diamine (pH 7.3, 22°C); Escherichia coli [Srinivasan 2015b]
- 0.0000076 mM for 6-[2-(4-hexoxyphenyl)ethyl]quinazoline-2,4-diamine (pH 7.0, 25°C); Leishmania major [Khabnadideh 2005]
- 0.0000076 mM for PY957 (pH 7.4, 37°C, mutant K37Q); Pneumocystis carinii [Cody 2009b]
- 0.0000078 mM for 6-[2-(4-ethoxyphenyl)ethyl]quinazoline-2,4-diamine (pH 7.0, 25°C); Leishmania major [Khabnadideh 2005]
- 0.000008 mM for piritrexim (recombinant enzyme); Homo sapiens [Cinquina 2000]
- 0.0000081 mM for pyrimethamine (mutant I51N/C59R/N108S/I164L, pH 7.0); Plasmodium falciparum [Japrung 2007]
- 0.0000082 mM for quinone methide (pH 7.4, 25°C); Homo sapiens [Sanchez-del-Campo 2009]
- 0.0000083 mM for PY957 (pH 7.4, 37°C, mutant Q35K); Homo sapiens [Cody 2009b]
- 0.0000087 mM for methyl 4-(2,6-diamino-5-phenylpyrimidin-4-yl)butanoate (wild-type, pH 7.0, 25°C); Homo sapiens [Kamchonwongpaisan 2005]
- 0.000009 mM for methotrexate (mutant F31G/Q35N, pH 7.6, 23°C); Homo sapiens [Volpato 2007]
- 0.0000094 mM for 4-((5-[(2,4-diaminopyrimidin-5-yl)methyl]-2,3-dimethoxyphenyl)ethynyl)benzoic acid (pH 7.0); Trypanosoma cruzi [Schormann 2008]
- 0.0000096 mM for ethyl 4-(5-[(2,4-diamino-6-quinazolinyl)methyl]amino-2-methoxyphenoxy) butanoate (pH 7.3, 22.6°C); Homo sapiens [Schormann 2010]
- 0.00001 mM for methotrexate (mutant F31P/Q35H, pH 7.6, 23°C); Homo sapiens [Volpato 2007]
- 0.000011 mM for trimethoprim (strain MB 3747); Escherichia coli [Poe 1979]
- 0.0000115 mM for 1,4-phenylenebis(methylene) bis(N-[amino(imino)methyl](imidothiocarbamate)) (25°C, pH 7.5); Escherichia coli [Summerfield 2006]
- 0.0000118 mM for 6-[(3,4-dimethoxyanilino)methyl]-2,4-quinazolinediamine (pH 7.3, 22.6°C); Homo sapiens [Schormann 2010]
- 0.000012 mM for methotrexate (mutant F31P/Q35E, pH 7.6, 23°C); Homo sapiens [Volpato 2007]
- 0.000012 mM for methotrexate (mutant F31R/F34A/Q35N, pH 7.6, 23°C); Homo sapiens [Volpato 2007]
- 0.0000122 mM for 7-[5-[(2,4-diaminopyrimidin-5-yl)methyl]-2,3-dimethoxyphenyl]hept-6-ynoic acid (pH 7.0); Trypanosoma cruzi [Schormann 2008]
- 0.0000126 mM for 5-(3,4-dichlorophenyl)-6-ethylpyrimidine-2,4-diamine (mutant C59R/S108N, pH 7.0, 25°C); Plasmodium falciparum [Kamchonwongpaisan 2005]
- 0.000013 mM for methyl 5-(5-[(2,4-diamino-6-quinazolinyl)methyl]amino-2-methoxyphenoxy) pentanoate (pH 7.3, 22.6°C); Homo sapiens [Schormann 2010]
- 0.000013 mM for PY957 (pH 7.4, 37°C, mutant Q35K/N64F); Homo sapiens [Cody 2009b]
- 0.000013 mM for pyrimethamine (recombinant mutant S108N); Plasmodium falciparum [Sirawaraporn 1997]
- 0.000014 mM for pyrimethamine (trimethoprim-resistant sdtrain); Plasmodium berghei [Ferone 1970]
- 0.000015 mM for cycloguanil (recombinant mutant S108N); Plasmodium falciparum [Sirawaraporn 1997]
- 0.0000153 mM for 5-(4-bromophenyl)-6-ethylpyrimidine-2,4-diamine (wild-type, pH 7.0, 25°C); Homo sapiens [Kamchonwongpaisan 2005]
- 0.0000155 mM for WR99210 (mutant N51I/C59R/N108T/I164L, pH 7.0); Plasmodium falciparum [Japrung 2007]
- 0.000017 mM for cycloguanil (recombinant mutant S108G); Plasmodium falciparum [Sirawaraporn 1997]
- 0.0000176 mM for pyrimethamine (mutant N51I/C59R/N108S/I164L, pH 7.0); Plasmodium falciparum [Japrung 2007]
- 0.0000176 mM for trimethoprim (pH 7.4, 25°C, recombinant enzyme); Trypanosoma brucei [Gibson 2016]
- 0.000018 mM for methotrexate (wild-type enzyme); Leishmania major [Arrebola 1994]
- 0.0000188 mM for (2E)-3-[5-[(2,4-diaminopyrimidin-5-yl)methyl]-2,3-dimethoxyphenyl]-1-[1-[4-(trifluoromethoxy)phenoxy]phthalazin-2(1H)-yl]prop-2-en-1-one (pH and temperature not specified in the publication); Enterococcus faecalis [Bourne 2014]
- 0.000019 mM for trimethoprim (bacterial chromosomal encoded isozyme type III); Bacteria [Kraut 1987]
- 0.000019 mM for trimethoprim (isozyme type III, R-plasmid encoded); Salmonella enterica subsp. enterica serovar Typhimurium [Joyner 1984]
- 0.00002 mM for methotrexate (mutant V115A, pH 7.6, 23°C); Homo sapiens [Fossati 2008]
- 0.00002 mM for methotrexate (mutant V115C, pH 7.6, 23°C); Homo sapiens [Fossati 2008]
- 0.00002 mM for Triampterene; Homo sapiens [Jarabak 1971]
- 0.00002 mM for trimethoprim; Neisseria gonorrhoeae [Baccanari 1984]
- 0.0000205 mM for cycloguanil (mutant enzyme T86S, in 50 mM TES, pH 7.0, at 37°C); Trypanosoma brucei [Vanichtanankul 2011]
- 0.000021 mM for methotrexate (mutant F31R/Q35E, pH 7.6, 23°C); Homo sapiens [Volpato 2007]
- 0.000021 mM for pyrimethamine; Heliothis virescens [Walker 2000]
- 0.0000219 mM for PY957 (pH 7.4, 37°C, wild-type enzyme); Pneumocystis carinii [Cody 2009b]
- 0.000023 mM for PY957 (pH 7.4, 37°C, mutant N64S); Homo sapiens [Cody 2009b]
- 0.000024 mM for 5-(5-[[(2,4-diamino-6-quinazolinyl)methyl](propyl)amino]-2-methoxyphenoxy) pentanoate (pH 7, 22.6°C); Trypanosoma cruzi [Schormann 2010]
- 0.000024 mM for methyl 4-[(5-[(2,4-diamino-6-quinazolinyl)methyl]amino-2-methoxyphenoxy) methyl]benzene carboxylate (pH 7.3, 22.6°C); Homo sapiens [Schormann 2010]
- 0.000024 mM for pyrimethamine (wild type enzyme, in 50 mM TES, pH 7.0, at 37°C); Trypanosoma brucei [Vanichtanankul 2011]
- 0.0000241 mM for methyl 4-(2,6-diamino-5-phenylpyrimidin-4-yl)butanoate (mutant N51I/C59R/S108N/I164L, pH 7.0, 25°C); Plasmodium falciparum [Kamchonwongpaisan 2005]
- 0.0000244 mM for 2,4-diamino-6-[(2',5'-dichloroanilino)methyl]pyrido[2,3-d]pyrimidine (recombinant wild-type enzyme, pH 7.4, 37°C); Homo sapiens [Cody 2013]
- 0.000026 mM for folate; Homo sapiens [Jarabak 1971]
- 0.000026 mM for methotrexate; Homo sapiens [Izbicka 2009]
- 0.0000263 mM for PY957 (pH 7.4, 37°C, wild-type enzyme); Pneumocystis jirovecii [Cody 2009b]
- 0.0000282 mM for 5-(4-chlorophenyl)-6-ethylpyrimidine-2,4-diamine (wild-type, pH 7.0, 25°C); Homo sapiens [Kamchonwongpaisan 2005]
- 0.000029 mM for pyrimethamine; Human gammaherpesvirus 8 [Cinquina 2000]
- 0.00003 mM for methotrexate (mutant F31S/Q35E, pH 7.6, 23°C); Homo sapiens [Volpato 2007]
- 0.000034 mM for 4-[2-(2,4-diaminoquinazolin-6-yl)ethyl]phenol (pH 7.0, 25°C); Homo sapiens [Khabnadideh 2005]
- 0.0000362 mM for 5-(4-chlorophenyl)-6-isopropylpyrimidine-2,4-diamine (wild-type, pH 7.0, 25°C); Homo sapiens [Kamchonwongpaisan 2005]
- 0.000038 mM for 6-(2-[4-(benzyloxy)phenyl]ethyl)quinazoline-2,4-diamine (pH 7.0, 25°C); Homo sapiens [Khabnadideh 2005]
- 0.000042 mM for 6-[2-(4-butoxyphenyl)ethyl]quinazoline-2,4-diamine (pH 7.0, 25°C); Homo sapiens [Khabnadideh 2005]
- 0.000043 mM for trimethoprim (pH 7.4, 37°C, wild-type enzyme); Pneumocystis jirovecii [Cody 2009b]
- 0.0000443 mM for 5-(4-bromophenyl)-6-ethylpyrimidine-2,4-diamine (mutant C59R/S108N, pH 7.0, 25°C); Plasmodium falciparum [Kamchonwongpaisan 2005]
- 0.000045 mM for pralatrexate; Homo sapiens [Izbicka 2009]
- 0.000048 mM for 6-[2-(4-ethoxyphenyl)ethyl]quinazoline-2,4-diamine (pH 7.0, 25°C); Homo sapiens [Khabnadideh 2005]
- 0.000049 mM for 4-(5-[(2,4-diamino-6-quinazolinyl)methyl]amino-2-methoxyphenoxy) butanoic acid (pH 7.3, 22.6°C); Homo sapiens [Schormann 2010]
- 0.000049 mM for 6-methyl-5-[3-(3,4,5-trimethoxyphenyl)prop-1-yn-1-yl]pyrimidine-2,4-diamine (mutant enzyme Y102F, at pH 7.0 and 25°C); Bacillus anthracis [Beierlein 2010]
- 0.0000494 mM for 5-(4-chlorophenyl)-6-propylpyrimidine-2,4-diamine (mutant C59R/S108N, pH 7.0, 25°C); Plasmodium falciparum [Kamchonwongpaisan 2005]
- 0.0000497 mM for 4-[4-[3-(4,6-diamino-2,2-dimethyl-1,3,5-triazin-1-yl)phenyl]butyl]benzenesulfonyl fluoride (pH 7.3, 22°C); Escherichia coli [Srinivasan 2015a]
- 0.00005 mM for pyrimethamine (mutant S58R/S117N); Plasmodium vivax [Kongsaeree 2005]
- 0.0000519 mM for 5-(4-chlorophenyl)-6-propylpyrimidine-2,4-diamine (wild-type, pH 7.0, 25°C); Homo sapiens [Kamchonwongpaisan 2005]
- 0.0000534 mM for 5-(3,4-dichlorophenyl)-6-ethylpyrimidine-2,4-diamine (mutant N51I/C59R/S108N/I164L, pH 7.0, 25°C); Plasmodium falciparum [Kamchonwongpaisan 2005]
- 0.0000539 mM for 5-(4-chlorophenyl)-6-ethylpyrimidine-2,4-diamine (mutant C59R/S108N, pH 7.0, 25°C); Plasmodium falciparum [Kamchonwongpaisan 2005]
- 0.000059 mM for methotrexate (mutant F31R/F34T/Q35S, pH 7.6, 23°C); Homo sapiens [Volpato 2007]
- 0.00006 mM for 5-[(R/S)-2-(2'-methoxyphenyl)-3-methylbutyl]furo[2,3-d]-pyrimidine-2,4-diamine (pH 7.4, 37°C); Mus musculus [Gangjee 2009a]
- 0.00006 mM for 5-[(R/S)-2-cyclopropyl-2-(2'-methoxyphenyl)ethyl]furo-[2,3-d]pyrimidine-2,4-diamine (pH 7.4, 37°C); Mus musculus [Gangjee 2009a]
- 0.000062 mM for (E)-5-[2-(2-methoxyphenyl)prop-1-en-1-yl]furo[2,3-d]pyrimidine-2,4-diamine (pH 7.4, 37°C); Mus musculus [Gangjee 2009a]
- 0.000064 mM for 6-ethyl-5-[3-(3,4,5-trimethoxyphenyl)prop-1-yn-1-yl]pyrimidine-2,4-diamine (mutant enzyme Y102F, at pH 7.0 and 25°C); Bacillus anthracis [Beierlein 2010]
- 0.000064 mM for pyrimethamine (wild-type enzyme); Plasmodium vivax [Tahar 2001]
- 0.000065 mM for pyrimethamine (recombinant enzyme derived from E. coli); Pneumocystis carinii [Ma 2000]
- 0.000066 mM for PY957 (pH 7.4, 37°C, mutant Q35S/N64S); Homo sapiens [Cody 2009b]
- 0.000067 mM for cycloguanil (wild-type enzyme); Plasmodium vivax [Tahar 2001]
- 0.000068 mM for trimethoprim (trimethoprim-resistant strain); Plasmodium berghei [Ferone 1970]
- 0.00007 mM for 5-[(Z/E)-2-(2'-methoxyphenyl)-3-methylbut-1-en-1-yl]-furo[2,3-d]pyrimidine-2,4-diamine (pH 7.4, 37°C); Mus musculus [Gangjee 2009a]
- 0.00007 mM for 5-[(Z/E)-2-(2'-methoxyphenyl)-3-methylpent-1-en-1-yl]-furo[2,3-d]pyrimidine-2,4-diamine (pH 7.4, 37°C); Mus musculus [Gangjee 2009a]
- 0.000072 mM for 6-[2-(4-hexoxyphenyl)ethyl]quinazoline-2,4-diamine (pH 7.0, 25°C); Homo sapiens [Khabnadideh 2005]
- 0.0000724 mM for pyrimethamine (mutant N51I/C59R/N108T/I164L, pH 7.0); Plasmodium falciparum [Japrung 2007]
- 0.000075 mM for trimethoprim (pH 7.4, 37°C, mutant K37Q); Pneumocystis carinii [Cody 2009b]
- 0.00008 mM for 5-[(Z/E)-2-cyclopropyl-2-(2'-methoxyphenyl)vinyl]furo-[2,3-d]pyrimidine-2,4-diamine (pH 7.4, 37°C); Mus musculus [Gangjee 2009a]
- 0.000082 mM for (-)-epicatechin gallate (25°C, pH 7.6); Bos taurus [Navarro-Peran 2005]
- 0.000083 mM for 5-[3-(biphenyl-3-yl)prop-1-yn-1-yl]-6-ethylpyrimidine-2,4-diamine (mutant enzyme Y102F, at pH 7.0 and 25°C); Bacillus anthracis [Beierlein 2010]
- 0.000086 mM for 6-ethyl-5-(4-methoxyphenyl)pyrimidine-2,4-diamine (mutant C59R/S108N, pH 7.0, 25°C); Plasmodium falciparum [Kamchonwongpaisan 2005]
- 0.000086 mM for methotrexate (mutant F31R/F34T/Q35R, pH 7.6, 23°C); Homo sapiens [Volpato 2007]
- 0.00009 mM for methotrexate (bacterial, R factor encoded isozyme type II); Bacteria [Kraut 1987]
- 0.0000926 mM for 4-[6-[4-(4,6-diamino-2,2-dimethyl-1,3,5-triazin-1-yl)phenyl]hexyl]benzenesulfonyl fluoride (pH 7.3, 22°C); Escherichia coli [Srinivasan 2015a]
- 0.0000931 mM for raltitrexed (pH 7.4, 25°C, recombinant enzyme); Trypanosoma brucei [Gibson 2016]
- 0.000095 mM for pyrimethamine (recombinant mutant S108Q); Plasmodium falciparum [Sirawaraporn 1997]
- 0.000097 mM for 2,4-diamino-5-[3-(2-methoxy-5-phenylphenyl)prop-1-ynyl]-6-ethylpyrimidine (mutant enzyme Y102F, at pH 7.0 and 25°C); Bacillus anthracis [Beierlein 2010]
- 0.000098 mM for trimethoprim (wild-type enzyme); Plasmodium vivax [Tahar 2001]
- 0.000099 mM for 5-(4-chlorophenyl)-6-isobutylpyrimidine-2,4-diamine (mutant C59R/S108N, pH 7.0, 25°C); Plasmodium falciparum [Kamchonwongpaisan 2005]
- 0.0001 mM for trimethoprim (mutant F98Y); Staphylococcus aureus [Oefner 2009]
- 0.000113 mM for 5-(4-chlorophenyl)-6-isopropylpyrimidine-2,4-diamine (mutant C59R/S108N, pH 7.0, 25°C); Plasmodium falciparum [Kamchonwongpaisan 2005]
- 0.00012 mM for (-)-epigallocatechin gallate (25°C, pH 7.6); Bos taurus [Navarro-Peran 2005]
- 0.0001291 mM for 5-(4-chlorophenyl)-6-isobutylpyrimidine-2,4-diamine (wild-type, pH 7.0, 25°C); Homo sapiens [Kamchonwongpaisan 2005]
- 0.000131 mM for pemetrexed (mutant V115A, pH 7.6, 23°C); Homo sapiens [Fossati 2008]
- 0.00014 mM for 5-[(Z/E)-2-(2'-methoxyphenyl)pent-1-en-1-yl]furo[2,3-d]-pyrimidine-2,4-diamine (pH 7.4, 37°C); Mus musculus [Gangjee 2009a]
- 0.000143 mM for trimethoprim (mutant enzyme); Plasmodium vivax [Tahar 2001]
- 0.000147 mM for pyrimethamine (mutant N51I/C59R/S108N/I164L/I150V/N182I/N201D, pH 7.0); Plasmodium falciparum [Japrung 2007]
- 0.000147 mM for trimethoprim (wild-type, pH 7.0, 25°C); Streptococcus pneumoniae [Lee 2010]
- 0.000158 mM for cycloguanil (recombinant mutant S108Q); Plasmodium falciparum [Sirawaraporn 1997]
- 0.00016 mM for (Z)-5-[2-(2-methoxyphenyl)prop-1-en-1-yl]furo[2,3-d]pyrimidine-2,4-diamine (pH 7.4, 37°C); Mus musculus [Gangjee 2009a]
- 0.00017 mM for 6-methyl-5-[3-(3,4,5-trimethoxyphenyl)but-1-yn-1-yl]pyrimidine-2,4-diamine (mutant enzyme Y102F, at pH 7.0 and 25°C); Bacillus anthracis [Beierlein 2010]
- 0.000179 mM for pyrimethamine (mutant enzyme T86N, in 50 mM TES, pH 7.0, at 37°C); Trypanosoma brucei [Vanichtanankul 2011]
- 0.00018 mM for methotrexate (mutant F31A/F34V/Q35H, pH 7.6, 23°C); Homo sapiens [Volpato 2007]
- 0.00018 mM for N10-formylaminopterin; Tequatrovirus T4 [Erickson 1973]
- 0.000188 mM for 5-(5-[[(2,4-diamino-6-quinazolinyl)methyl](propyl)amino]-2-methoxyphenoxy) pentanoate (pH 7.3, 22.6°C); Homo sapiens [Schormann 2010]
- 0.0002 mM for 5-[3-(2,5-dimethoxyphenyl)prop-1-yn-1-yl]-6-methylpyrimidine-2,4-diamine (mutant enzyme Y102F, at pH 7.0 and 25°C); Bacillus anthracis [Beierlein 2010]
- 0.000209 mM for pyrimethamine (mutant N51I/C59R/S108N/I164L, pH 7.0); Plasmodium falciparum [Japrung 2007]
- 0.00023 mM for 6-ethyl-5-[3-(4-methoxybiphenyl-3-yl)prop-1-yn-1-yl]pyrimidine-2,4-diamine (mutant enzyme Y102F, at pH 7.0 and 25°C); Bacillus anthracis [Beierlein 2010]
- 0.00023 mM for PY957 (pH 7.4, 37°C, wild-type enzyme); Homo sapiens [Cody 2009b]
- 0.00024 mM for trimethoprim; Heliothis virescens [Walker 2000]
- 0.0002473 mM for 5-(4-chlorophenyl)-6-(4-methoxyphenyl)pyrimidine-2,4-diamine (wild-type, pH 7.0, 25°C); Homo sapiens [Kamchonwongpaisan 2005]
- 0.000256 mM for cycloguanil (wild type enzyme, in 50 mM TES, pH 7.0, at 37°C); Trypanosoma brucei [Vanichtanankul 2011]

Enzyme: EC 1.5.1.3: dihydrofolate reductase.

References:
[Kraut 1987] Kraut, J.; Matthews, D.A. Dihydrofolate reductase (1987), Biol. Macromol. and Assem. (Junak, F. , McPherson, eds. ), 3, 1-71.
[Roth 1983] Roth, B.; Bliss, E.; Beddell, C.R. Inhibitors of dihydrofolate reductase (1983), Top. Mol. Struct. Biol., 3, 363-393.
[Poe 1979] Poe, M.; Breeze, A.S.; Wu, J.K.; Short, C.R.; Hoogsteen, K. Dihydrofolate reductase from trimethoprim-resistant Escherichia coli MB 3746 and MB 3747. Purification, amino acid composition, and some kinetic properties (1979), J. Biol. Chem., 254, 1799-1805.
[Erickson 1973] Erickson, J.S.; Mathews, C.K. Dihydrofolate reductases of Escherichia coli and bacteriophage Tr. A spectrofluorometric study (1973), Biochemistry, 12, 372-380.
[Joyner 1984] Joyner, S.S.; Fling, M.E.; Stone, D.; Baccanari, D.P. Characterization of an R-plasmid dihydrofolate reductase with a monomeric structure (1984), J. Biol. Chem., 259, 5851-5856.
[Ferone 1970] Ferone, R. Dihydrofolate reductase from pyrimethamine-resistant Plasmodium berghei (1970), J. Biol. Chem., 245, 850-854.
[Baccanari 1984] Baccanari, D.P.; Tansik, R.L.; Paterson, S.J.; Stone, D. Characterization and amino acid sequence of Neisseria gonorrhoeae dihydrofolate reductase (1984), J. Biol. Chem., 259, 12291-12298.
[Jarabak 1971] Jarabak, J.; Bachur, N.R. A soluble dihydrofolate reductase from human placenta: purification and properties (1971), Arch. Biochem. Biophys., 142, 417-425.
[Ma 2000] Ma, L.; Kovacs, J.A. Expression and characterization of recombinant human-derived Pneumocystis carinii dihydrofolate reductase (2000), Antimicrob. Agents Chemother., 44, 3092-3096.
[Fan 1997] Fan, Y.X.; Wang, B.; Jing, G.Z. Soluble expression in Escherichia coli, one-step purification, and characterization of Chinese hamster dihydrofolate reductase (1997), Protein Expr. Purif., 9, 246-252.
[Sirawaraporn 1997] Sirawaraporn, W.; Yongkiettrakul, S.; Sirawaraporn, R.; Yuthavong, Y.; Santi, D.V. Plasmodium falciparum: asparagine mutant at residue 108 of dihydrofolate reductase is an optimal antifolate-resistant single mutant (1997), Exp. Parasitol., 87, 245-252.
[Cinquina 2000] Cinquina, C.C.; Grogan, E.; Sun, R.; Lin, S.F.; Beardsley, G.P.; Miller, G. Dihydrofolate reductase from Kaposi's sarcoma-associated herpesvirus (2000), Virology, 268, 201-217.
[Tahar 2001] Tahar, R.; de Pecoulas, P.E.; Basco, L.K.; Chiadmi, M.; Mazabraud, A. Kinetic properties of dihydrofolate reductase from wild-type and mutant Plasmodium vivax expressed in Escherichia coli (2001), Mol. Biochem. Parasitol., 113, 241-249.
[Walker 2000] Walker, V.K.; Tyshenko, M.G.; Kuiper, M.J.; Dargar, R.V.; Yuhas, D.A.; Cruickshank, P.A.; Chaguturu, R. Tobacco budworm dihydrofolate reductase is a promising target for insecticide discovery (2000), Eur. J. Biochem., 267, 394-402.
[Arrebola 1994] Arrebola, R.; Olmo, A.; Reche, P.; Garvey, E.P.; Santi, D.V.; Ruiz-Perez, L.M.; Gonzalez-Pacanowska, D. Isolation and characterization of a mutant dihydrofolate reductase-thymidylate synthase from methotrexate-resistant Leishmania cells (1994), J. Biol. Chem., 269, 10590-10596.
[Kamchonwongpaisan 2005] Kamchonwongpaisan, S.; Vanichtanankul, J.; Tarnchompoo, B.; Yuvaniyama, J.; Taweechai, S.; Yuthavong, Y. Stoichiometric selection of tight-binding inhibitors by wild-type and mutant forms of malarial (Plasmodium falciparum) dihydrofolate reductase (2005), Anal. Chem., 77, 1222-1227.
[Navarro-Peran 2005] Navarro-Peran, E.; Cabezas-Herrera, J.; Hiner, A.N.; Sadunishvili, T.; Garcia-Canovas, F.; Rodriguez-Lopez, J.N. Kinetics of the inhibition of bovine liver dihydrofolate reductase by tea catechins: origin of slow-binding inhibition and pH studies (2005), Biochemistry, 44, 7512-7525.
[Khabnadideh 2005] Khabnadideh, S.; Pez, D.; Musso, A.; Brun, R.; Perez, L.M.; Gonzalez-Pacanowska, D.; Gilbert, I.H. Design, synthesis and evaluation of 2,4-diaminoquinazolines as inhibitors of trypanosomal and leishmanial dihydrofolate reductase (2005), Bioorg. Med. Chem., 13, 2637-2649.
[Summerfield 2006] Summerfield, R.L.; Daigle, D.M.; Mayer, S.; Mallik, D.; Hughes, D.W.; Jackson, S.G.; Sulek, M.; Organ, M.G.; Brown, E.D.; Junop, M.S. A 2.13 A structure of E. coli dihydrofolate reductase bound to a novel competitive inhibitor reveals a new binding surface involving the M20 loop region (2006), J. Med. Chem., 49, 6977-6986.
[Kongsaeree 2005] Kongsaeree, P.; Khongsuk, P.; Leartsakulpanich, U.; Chitnumsub, P.; Tarnchompoo, B.; Walkinshaw, M.D.; Yuthavong, Y. Crystal structure of dihydrofolate reductase from Plasmodium vivax: pyrimethamine displacement linked with mutation-induced resistance (2005), Proc. Natl. Acad. Sci. USA, 102, 13046-13051.
[Japrung 2005] Japrung, D.; Chusacultanachai, S.; Yuvaniyama, J.; Wilairat, P.; Yuthavong, Y. A simple dual selection for functionally active mutants of Plasmodium falciparum dihydrofolate reductase with improved solubility (2005), Protein Eng. Des. Sel., 18, 457-464.
[Japrung 2007] Japrung, D.; Leartsakulpanich, U.; Chusacultanachai, S.; Yuthavong, Y. Conflicting requirements of Plasmodium falciparum dihydrofolate reductase mutations conferring resistance to pyrimethamine-WR99210 combination (2007), Antimicrob. Agents Chemother., 51, 4356-4360.
[Kamchonwongpaisan 2007] Kamchonwongpaisan, S.; Vanichtanankul, J.; Taweechai, S.; Chitnumsub, P.; Yuthavong, Y. The role of tryptophan-48 in catalysis and binding of inhibitors of Plasmodium falciparum dihydrofolate reductase (2007), Int. J. Parasitol., 37, 787-793.
[Fossati 2008] Fossati, E.; Volpato, J.P.; Poulin, L.; Guerrero, V.; Dugas, D.A.; Pelletier, J.N. 2-tier bacterial and in vitro selection of active and methotrexate-resistant variants of human dihydrofolate reductase (2008), J. Biomol. Screen., 13, 504-514.
[Volpato 2007] Volpato, J.P.; Fossati, E.; Pelletier, J.N. Increasing methotrexate resistance by combination of active-site mutations in human dihydrofolate reductase (2007), J. Mol. Biol., 373, 599-611.
[Schormann 2008] Schormann, N.; Senkovich, O.; Walker, K.; Wright, D.L.; Anderson, A.C.; Rosowsky, A.; Ananthan, S.; Shinkre, B.; Velu, S.; Chattopadhyay, D. Structure-based approach to pharmacophore identification, in silico screening, and three-dimensional quantitative structure-activity relationship studies for inhibitors of Trypanosoma cruzi dihydrofolate reductase function (2008), Proteins, 73, 889-901.
[Oefner 2009] Oefner, C.; Parisi, S.; Schulz, H.; Lociuro, S.; Dale, G.E. Inhibitory properties and X-ray crystallographic study of the binding of AR-101, AR-102 and iclaprim in ternary complexes with NADPH and dihydrofolate reductase from Staphylococcus aureus (2009), Acta Crystallogr. Sect. D, 65, 751-757.
[Cody 2009b] Cody, V.; Pace, J.; Makin, J.; Piraino, J.; Queener, S.F.; Rosowsky, A. Correlations of inhibitor kinetics for Pneumocystis jirovecii and human dihydrofolate reductase with structural data for human active site mutant enzyme complexes (dagger) (double dagger) (2009), Biochemistry, 48, 1702-1711.
[Gangjee 2009a] Gangjee, A.; Li, W.; Lin, L.; Zeng, Y.; Ihnat, M.; Warnke, L.A.; Green, D.W.; Cody, V.; Pace, J.; Queener, S.F. Design, synthesis, and X-ray crystal structures of 2,4-diaminofuro[2,3-d]pyrimidines as multireceptor tyrosine kinase and dihydrofolate reductase inhibitors (2009), Bioorg. Med. Chem., 17, 7324-7336.
[Izbicka 2009] Izbicka, E.; Diaz, A.; Streeper, R.; Wick, M.; Campos, D.; Steffen, R.; Saunders, M. Distinct mechanistic activity profile of pralatrexate in comparison to other antifolates in in vitro and in vivo models of human cancers (2009), Cancer Chemother. Pharmacol., 64, 993-999.
[Sanchez-del-Campo 2009] Sanchez-del-Campo, L.; Tarraga, A.; Montenegro, M.F.; Cabezas-Herrera, J.; Rodriguez-Lopez, J.N. Melanoma activation of 3-o-(3,4,5-trimethoxybenzoyl)-(-)-epicatechin to a potent irreversible inhibitor of dihydrofolate reductase (2009), Mol. Pharm., 6, 883-894.
[Lee 2010] Lee, J.; Yennawar, N.H.; Gam, J.; Benkovic, S.J. Kinetic and structural characterization of dihydrofolate reductase from Streptococcus pneumoniae (2010), Biochemistry, 49, 195-206.
[Schormann 2010] Schormann, N.; Velu, S.E.; Murugesan, S.; Senkovich, O.; Walker, K.; Chenna, B.C.; Shinkre, B.; Desai, A.; Chattopadhyay, D. Synthesis and characterization of potent inhibitors of Trypanosoma cruzi dihydrofolate reductase (2010), Bioorg. Med. Chem., 18, 4056-4066.
[Vanichtanankul 2011] Vanichtanankul, J.; Taweechai, S.; Yuvaniyama, J.; Vilaivan, T.; Chitnumsub, P.; Kamchonwongpaisan, S.; Yuthavong, Y. Trypanosomal dihydrofolate reductase reveals natural antifolate resistance (2011), ACS Chem. Biol., 6, 905-911.
[Beierlein 2010] Beierlein, J.M.; Karri, N.G.; Anderson, A.C. Targeted mutations of Bacillus anthracis dihydrofolate reductase condense complex structure-activity relationships (2010), J. Med. Chem., 53, 7327-7336.
[Cody 2013] Cody, V.; Pace, J.; Queener, S.; Adair, O.; Gangjee, A. Kinetic and structural analysis for potent antifolate inhibition of Pneumocystis jirovecii, Pneumocystis carinii, and human dihydrofolate reductases and their active-site variants (2013), Antimicrob. Agents Chemother., 57, 2669-2677 .
[Bourne 2014] Bourne, C.; Wakeham, N.; Webb, N.; Nammalwar, B.; Bunce, R.; Berlin, K.; Barrow, W. The structure and competitive substrate inhibition of dihydrofolate reductase from Enterococcus faecalis reveal restrictions to cofactor docking (2014), Biochemistry, 53, 1228-1238 .
[Srinivasan 2015a] Srinivasan, B.; Tonddast-Navaei, S.; Skolnick, J. Ligand binding studies, preliminary structure-activity relationship and detailed mechanistic characterization of 1-phenyl-6,6-dimethyl-1,3,5-triazine-2,4-diamine derivatives as inhibitors of Escherichia coli dihydrofolate reductase (2015), Eur. J. Med. Chem., 103, 600-614 .
[Srinivasan 2015b] Srinivasan, B.; Skolnick, J. Insights into the slow-onset tight-binding inhibition of Escherichia coli dihydrofolate reductase detailed mechanistic characterization of pyrrolo [3,2-f] quinazoline-1,3-diamine and its derivatives as novel tight-binding inhibitors (2015), FEBS J., 282, 1922-1938 .
[Gibson 2016] Gibson, M.W.; Dewar, S.; Ong, H.B.; Sienkiewicz, N.; Fairlamb, A.H. Trypanosoma brucei DHFR-TS revisited characterisation of a bifunctional and highly unstable recombinant dihydrofolate reductase-thymidylate synthase (2016), PLoS Negl. Trop. Dis., 10, e0004714 .
[Perez-Abraham 2016] Perez-Abraham, R.; Sanchez, K.; Alfonso, M.; Gubler, U.; Siekierka, J.; Goodey, N. Expression, purification and enzymatic characterization of Brugia malayi dihydrofolate reductase (2016), Protein Expr. Purif., 128, 81-85 .
[BRENDA reference 764628] BRENDA reference 764628 
[Tobias 2018] Tobias, A.M.; Toska, D.; Lange, K.; Eck, T.; Bhat, R.; Janson, C.A.; Rotella, D.P.; Gubler, U.; Goodey, N.M. Expression, purification, and inhibition profile of dihydrofolate reductase from the filarial nematode Wuchereria bancrofti (2018), PLoS ONE, 13, e0197173 .